rbpms2a (ZFIN:ZDB-GENE-040718-106)
GO-CAM causal activity model. Organism: Danio rerio.

Annotated activities:
- rbpms2a acts causally upstream of or within dendrite morphogenesis [genetic interaction: PMID 23785151]
- rbpms2a acts causally upstream of or within regulation of retinal ganglion cell axon guidance [genetic interaction: PMID 27974617]
- rbpms2a acts causally upstream of or within retinal ganglion cell axon guidance [genetic interaction: PMID 27974617]